Urethane
Danio rerio, Comparative Toxicogenomics Database, MeSH D014520

Urethane results in increased expression of protein:
- casp3a (PMID 34606945)

Urethane results in increased expression of mRNA:
- cat (PMID 34606945)

Effects on cell and tissue processes:
- Urethane results in increased apoptotic process, in Embryo, Nonmammalian, Brain (PMID 34606945)
- Urethane affects body morphogenesis, in Embryo, Nonmammalian, Pericardium (PMID 34606945)
- Urethane affects body morphogenesis, in Embryo, Nonmammalian, Egg Yolk (PMID 34606945)
- Urethane affects body morphogenesis, in Embryo, Nonmammalian, Spine (PMID 34606945)
- Urethane results in increased cellular response to DNA damage stimulus, in Embryo, Nonmammalian, Brain (PMID 34606945)
- [Urethane results in increased cellular response to DNA damage stimulus] which results in increased abundance of 8-Hydroxy-2'-Deoxyguanosine, in Embryo, Nonmammalian, Brain (PMID 34606945)
- Urethane affects hatching, in Embryo, Nonmammalian (PMID 34606945)
- Urethane results in increased locomotion involved in locomotory behavior, in Embryo, Nonmammalian (PMID 34606945)
- Urethane results in increased necrotic cell death, in Embryo, Nonmammalian, Brain (PMID 34606945)
- Urethane affects reactive oxygen species metabolic process, in Embryo, Nonmammalian (PMID 34606945)
- [Urethane affects reactive oxygen species metabolic process] which results in increased abundance of Reactive Oxygen Species, in Embryo, Nonmammalian (PMID 34606945)
